# CDK4 (cyclin dependent kinase 4)

Organism: Homo sapiens
Source: iPTMnet

Substrates (phosphorylation sites) (12):
- UBTF (upstream binding transcription factor): S484 (neXtProt); PMID 10202152
- RUNX3 (RUNX family transcription factor 3): S356 (neXtProt); S356 (SIGNOR); PMID 19351720
- PRDX1 (peroxiredoxin 1): T90 (SIGNOR); PMID 11986303
- BRCA1 (BRCA1 DNA repair associated): S632 (neXtProt); S632 (SIGNOR); PMID 17334399
- FOXM1 (forkhead box M1): S4 (SIGNOR); T611 (SIGNOR); T620 (SIGNOR); T627 (SIGNOR); PMID 22094256
- PELP1 (proline, glutamate and leucine rich protein 1): S477 (SIGNOR); S991 (SIGNOR); PMID 20807815
- NPM1 (nucleophosmin 1): T199 (neXtProt); PMID 19933848
- CELF1 (CUGBP Elav-like family member 1): S302 (neXtProt); PMID 16931514, 18570922
- RBL1 (RB transcriptional corepressor like 1): S650 (HPRD); S964 (HPRD); T369 (HPRD); S650 (SIGNOR); S964 (SIGNOR); T369 (SIGNOR); S640 (UniProt); S964 (UniProt); S975 (UniProt); T369 (UniProt); PMID 12006580, 19664994, 19664995, 11884610
- SMAD3 (SMAD family member 3): S204 (HPRD); S208 (HPRD); S213 (HPRD); T179 (HPRD); T8 (HPRD); S204 (neXtProt); S208 (neXtProt); S213 (neXtProt); T179 (neXtProt); T8 (neXtProt); S213 (SIGNOR); T179 (SIGNOR); T8 (SIGNOR); S213 (UniProt); T179 (UniProt); T8 (UniProt); PMID 15241418, 19413330, 20068231, 19114991
- RASSF1 (Ras association domain family member 1): S207 (SIGNOR); PMID 18071316
- RB1 (RB transcriptional corepressor 1): S780 (HPRD); S788 (HPRD); S795 (HPRD); T356 (HPRD); T5 (HPRD); T826 (HPRD); S249 (SIGNOR); S780 (SIGNOR); S795 (SIGNOR); S811 (SIGNOR); T826 (SIGNOR); T826 (UniProt); PMID 11254678, 16326706, 19651622, 9003781, 19664994, 9139732, 9190208, 18669648, 20068231, 8626527, 9315635, 15809340 and 1 more
